SynGO synapse annotation of Rpl37a
Organism: Mus musculus
Type: Gene Ontology causal activity model
Rationale: 14/5/2018 Pim rule: NAS_CPLX_2 rationale: Polyribosomes are present in dendritic spines (PMID:12165474, electron microscopy). The ribosome is the central holoenzyme in the process of "translation (GO:0006412)". RL37A is a generally accepted constituent of the ribosome that together with other ribosomal subunits contributes to the intrinsic activity of the ribosomal complex.. No functions of RL37A are known independent from the ribosomal complex. Inference to term "translation (GO:0006412)" occurs_in "postsynapse (GO:0098794:)" is trivial. C_ref CC: PMID:12165474 (dendritic spine head) P_inf CC: SynGO ID #3172 P_inf CC additional: - Distler et al.(2014), PMID:25211037, Table S1, prep:synapse Complex membership: RL37A protein is a fixed member of the 60S ribosomal subunit complex. - Shown in crystal structure (PMID:28138070, see Fig.1, name: eL43) - GO annotations to "structural constituent of ribosome (GO:0003735)" (ISO and IEA). Experimental description: "In-depth protein profiling of the postsynaptic density from mouse hippocampus using data-independent acquisition proteomics."

Annotated activities:
1. activity of Rpl37a [author statement without traceable support: PMID 25211037]
   part of: translation at postsynapse [PMID 25211037]

Gene products: Rpl37a